MNXR192884: reaction in the MetaNetX namespace

Reaction: NADH (MNXM10) + L-3-oxoalanyl-[L-seryl-carrier protein ClbE] (MNXM1562940) + H(+) (MNXM1) = L-seryl-[L-seryl-carrier protein ClbE] (MNXM1562947) + NAD(+) (MNXM8)
Mass and charge balanced.
Compounds:
- NADH (MNXM10; chebi:57945), C21H27N7O14P2, charge -2, SMILES NC(=O)C1=CN([C@@H]2O[C@H](COP(=O)([O-])OP(=O)([O-])OC[C@H]3O[C@@H](N4C=NC5=C4N=CN=C5N)[C@H](O)[C@@H]3O)[C@@H](O)[C@H]2O)C=CC1
- L-3-oxoalanyl-[L-seryl-carrier protein ClbE] (MNXM1562940; metacycM:L-3-Oxoalanyl-ClbE), C17H29N4O10PS*2, charge 0, SMILES [*]N[C@@H](COP(=O)([O-])OCC(C)(C)[C@@H](O)C(=O)NCCC(=O)NCCSC(=O)[C@@H]([NH3+])C=O)C([*])=O
- H(+) (MNXM1; mnx:PROTON), H, charge 1, SMILES [H+]
- L-seryl-[L-seryl-carrier protein ClbE] (MNXM1562947; metacycM:L-Seryl-ClbE), C17H31N4O10PS*2, charge 0, SMILES [*]N[C@@H](COP(=O)([O-])OCC(C)(C)[C@@H](O)C(=O)NCCC(=O)NCCSC(=O)[C@@H]([NH3+])CO)C([*])=O
- NAD(+) (MNXM8; chebi:57540), C21H26N7O14P2, charge -1, SMILES NC(=O)C1=CC=C[N+]([C@@H]2O[C@H](COP(=O)([O-])OP(=O)([O-])OC[C@H]3O[C@@H](N4C=NC5=C4N=CN=C5N)[C@H](O)[C@@H]3O)[C@@H](O)[C@H]2O)=C1

The same reaction in each source database:
- MetaCyc RXN-21123: L-seryl-[L-seryl-carrier protein ClbE] + NAD+ => L-3-oxoalanyl-[L-seryl-carrier protein ClbE] + NADH + H+
